Organism: Homo sapiens
Source: DisGeNet, disease

Members (2):
DKK1, ERF

Category: Arnold-Chiari Malformation, Type I